class a rhodopsin nucleotide
Organism: Homo sapiens
Source: GPCRdb, functional category of intercellular communication
Parent category: receptor

Members (12):
- ADORA1, ADORA2A, ADORA2B, ADORA3, P2RY1, P2RY11, P2RY12, P2RY13, P2RY14, P2RY2, P2RY4, P2RY6